Metabolic pathways affected by the overexpression of CsRALF34
Integrative Proteomics and Metabolomics Analysis Reveals the Role of Small Signaling Peptide Rapid Alkalinization Factor 34 (RALF34) in Cucumber Roots. Julia Shumilina, et al. Int J Mol Sci. 2023 Apr;24(8). PMC10140933, F11

Metabolic pathways affected by the overexpression of CsRALF34. The up- or downregulated proteins are marked by green and red, respectively. Pathway mapping relied on the KEGG signal pathway database. AMPK, adenosine monophosphate-activated protein kinase; TBC1D1, TBC1 domain family member 1 (TBC1, tre-2/USP6, BUB2, CDC16); Rab, member of the Ras superfamily of small G proteins (Rab, Ras-related in brain); ATP, adenosine triphosphate; 5.4.2.8, mannose phosphomutase; 6.3.3.1, phosphoribosyl formylglycinamidine cyclo-ligase; 4.3.2.2, adenylosuccinate lyase; 2.7.1.11, 6-phosphofructokinase; 2.7.1.90, diphosphate-dependent phosphofructokinase; 2.2.1.1, transketolase; 2.2.1.6, acetolactate synthase; 4.2.3.4, 3-dehydroquinate synthase; 1.1.1.42, isocitrate dehydrogenase; 6.2.1.5, succinyl-CoA synthetase. Narrow arrows indicate one step of the pathway; dotted arrows indicate several steps.

Possible Homo sapiens genes, matched automatically to the figure's text: PRKAA1, PRKAA2, PRKAB1, PRKAB2, PRKAG1, PRKAG2, PRKAG3, ATP8A2, AGFG1, RAB10, RAB11A, RAB11B, RAB12, RAB13, RAB14, RAB15, RAB17, RAB18, RAB19, RAB1A, RAB1B, RAB1C, RAB20, RAB21, RAB22A, RAB23, RAB24, RAB25, RAB26, RAB27A, RAB27B, RAB28, RAB2A, RAB2B, RAB30, RAB31, RAB32, RAB33A, RAB33B, RAB34, RAB35, RAB36, RAB37, RAB38, RAB39A, RAB39B, RAB3A, RAB3B, RAB3C, RAB3D, RAB40A, RAB40AL, RAB40B, RAB40C, RAB41, RAB42, RAB43, RAB44, RAB4A, RAB4B, RAB5A, RAB5B, RAB5C, RAB6A, RAB6B, RAB6C, RAB7A, RAB7B, RAB29, RAB8A, RAB8B, RAB9A, RAB9B, RABL2A, RABL2B, RABL3, IFT22, TBC1D1, SLC2A1
